RFX4 (Homo sapiens): relations recorded in Comparative Toxicogenomics Database
This database curates links between chemicals and genes. Its gene-to-gene pairs are inferred by rule, often only because both genes are linked to the same chemical, so the cited papers may not show a direct effect.

RFX4 has its expression controlled by NOG [PMID 27188386].
RFX4 has its state changed by CXCL8 [PMID 25435355, 28238931]; HSPA1A [PMID 25435355, 31730894].
RFX4 is affected by 2-palmitoylglycerol [PMID 37199045]; 3,3',5,5'-tetrabromobisphenol A [PMID 31326446]; CGP 52608 [PMID 28238834]; Delta(9)-tetrahydrocannabinol [PMID 29691375]; Silver [PMID 26551752]; Tetrachlorobisphenol A [PMID 31326446]; aflatoxin B1 [PMID 27153756, 30157460]; benzo[a]pyrene [PMID 25435355, 27901495, 30157460]; bis(2-ethylhexyl) phthalate [PMID 31163220]; copper(II) oxide [PMID 25470785]; decabromodiphenyl ether [PMID 23640034, 31326446]; dorsomorphin [PMID 27188386]; fonofos [PMID 22847954]; mercury dibromide [PMID 26272509, 27188386]; methylmercury chloride [PMID 23179753, 28001369]; p-chloromercuribenzoic acid [PMID 26272509, 27188386]; panobinostat [PMID 26272509, 27188386]; paracetamol [PMID 26690555]; parathion [PMID 22847954]; sodium arsenite [PMID 28589171]; terbufos [PMID 22847954]; trichostatin A [PMID 24935251, 26272509, 27188386]; valproic acid [PMID 23179753, 24383497, 28001369, 29154799].
RFX4 is in a complex with RORA.